Sphingosine kinase 1 (gene SPHK1, UniProt Q9NYA1, HMDBP01082, locus 17q25.2); also called SK 1, SPK 1

Organism: Homo sapiens
EC: 2.7.1.91, 2.3.1.-
General function: Involved in diacylglycerol kinase activity
Specific function: Catalyzes the phosphorylation of sphingosine to form sphingosine 1-phosphate (SPP), a lipid mediator with both intra- and extracellular functions. Also acts on D-erythro-sphingosine and to a lesser extent sphinganine, but not other lipids, such as D,L-threo-dihydrosphingosine, N,N-dimethylsphingosine, diacylglycerol, ceramide, or phosphatidylinositol.
Domains: DAGK_cat (PF00781)

Reactions
reaction R02976 (experimental data)
reaction R01926 (experimental data)

Pathways
Calcium signaling pathway (map04020); Fc gamma R-mediated phagocytosis (map04666); sphingolipid metabolism; Tuberculosis (map05152); VEGF signaling pathway (map04370)

Associated metabolites
Magnesium; Sphingosine 1-phosphate; Sphingosine; Sphinganine; Cer(d18:1/23:0); Cer(d18:1/12:0); Cer(d18:1/18:1(9Z)); Cer(d18:1/16:0); Cer(d18:1/18:0); Cer(d18:1/20:0); Cer(d18:1/22:0); Cer(d18:1/24:1(15Z)); Cer(d18:1/26:0); Cer(d18:1/24:0); Cer(d18:1/25:0); Dihydroceramide; Cer(t18:0/16:0); Cer(d18:0/12:0); Cer(d18:0/14:0); Cer(d18:0/16:0); Cer(d18:0/18:0); Cer(d18:0/18:1(11Z)); Cer(d18:0/18:1(9Z)); Cer(d18:0/20:0); Cer(d18:0/22:0); Cer(d18:0/22:1(13Z)); Cer(d18:0/23:0); Cer(d18:0/24:0); Cer(d18:0/24:1(15Z)); Cer(d18:0/25:0); Cer(d18:0/26:0); Cer(d18:0/26:1(17Z)); Cer(d18:1/14:0); Cer(d18:1/18:1(11Z)); Cer(d18:1/22:1(13Z)); Adenosine triphosphate; ADP; Sphinganine 1-phosphate; Diacylglycerol

Gene Ontology
Biological process: positive regulation of cell growth; blood vessel development; inflammatory response; positive regulation of smooth muscle contraction; negative regulation of apoptotic process; brain development; phospholipid metabolic process; protein kinase C-activating G-protein coupled receptor signaling pathway; sphingoid catabolic process; regulation of tumor necrosis factor-mediated signaling pathway; regulation of interleukin-1 beta production; positive regulation of protein ubiquitination; positive regulation of NF-kappaB import into nucleus; sphingosine metabolic process; calcium-mediated signaling; 'de novo' posttranslational protein folding; positive regulation of cell migration; positive regulation of fibroblast proliferation; positive regulation of angiogenesis; sphingolipid biosynthetic process; positive regulation of NF-kappaB transcription factor activity; positive regulation of mitotic cell cycle
Cellular component: cytosol; plasma membrane; nucleus
Function: kinase activity; transferase activity, transferring phosphorus-containing groups; transferase activity; catalytic activity; diacylglycerol kinase activity
Molecular function: sphinganine kinase activity; DNA binding; D-erythro-sphingosine kinase activity; calmodulin binding; diacylglycerol kinase activity; ATP binding; magnesium ion binding
Process: signaling; activation of protein kinase c activity by g-protein coupled receptor protein signaling pathway; g-protein coupled receptor protein signaling pathway; cell surface receptor linked signaling pathway; signaling pathway

References
PMID 14702039, PMID 15489334, PMID 18669648, PMID 10863092, PMID 10802064, PMID 10947957, PMID 12080051, PMID 20577214